MNXR119093: reaction in the MetaNetX namespace

Reaction: 3-chloro-4-(3-chloro-2-nitrosophenyl)-1H-pyrrole (MNXM1100864) + NAD(P)H (MNXM162231) + O2 (MNXM735438) = NAD(P) (MNXM137) + pyrrolnitrin (MNXM21422) + H2O (WATER)
Not balanced or not checked.
Compounds:
- 3-chloro-4-(3-chloro-2-nitrosophenyl)-1H-pyrrole (MNXM1100864; metacycM:CPD-15918), C10H6Cl2N2O, charge 0, SMILES O=NC1=C(Cl)C=CC=C1C1=CNC=C1Cl
- NAD(P)H (MNXM162231; metacycM:NADH-P-OR-NOP), C21H26N7O14P2*, charge -2, SMILES [*]O[C@@H]1[C@H](O)[C@@H](COP(=O)([O-])OP(=O)([O-])OC[C@H]2O[C@@H](N3C=CCC(C(N)=O)=C3)[C@H](O)[C@@H]2O)O[C@H]1N1C=NC2=C1N=CN=C2N
- O2 (MNXM735438; chebi:15379), O2, charge 0, SMILES O=O
- NAD(P) (MNXM137; metacycM:NAD-P-OR-NOP), C21H25N7O14P2*, charge -1, SMILES [*]O[C@@H]1[C@H](O)[C@@H](COP(=O)([O-])OP(=O)([O-])OC[C@H]2O[C@@H]([N+]3=CC=CC(C(N)=O)=C3)[C@H](O)[C@@H]2O)O[C@H]1N1C=NC2=C(N)N=CN=C21
- pyrrolnitrin (MNXM21422; chebi:32079), C10H6Cl2N2O2, charge 0, SMILES O=[N+]([O-])C1=C(C2=CNC=C2Cl)C=CC=C1Cl
- H2O (WATER; mnx:WATER), H2O, charge 0, SMILES [H]O[H]

The same reaction in each source database:
- MetaCyc RXN-15034: 3-chloro-4-(3-chloro-2-nitrosophenyl)-1H-pyrrole + dioxygen + NAD(P)H + H+ => pyrrolnitrin + H2O + NAD(P)+
- ModelSEED rxn45770: O2 + H+ + NADH-P-OR-NOP + 3-chloro-4-(3-chloro-2-nitrosophenyl)-1H-pyrrole = H2O + Pyrrolnitrin + NAD-P-OR-NOP
